YPEL1 (Homo sapiens): relations recorded in Comparative Toxicogenomics Database
Gene-to-gene relations here were derived automatically, often by joining two papers through a shared chemical. They need not mean that one gene acts on the other.

YPEL1 has its expression controlled by NOG [PMID 27188386]; TP73.
YPEL1 is affected by (+)-catechin [PMID 24763279]; 17beta-estradiol [PMID 31614463]; 2-methylcholine [PMID 21179406]; 4,4'-sulfonyldiphenol [PMID 27685785]; Arsenic [PMID 18414638]; CGP 52608 [PMID 28238834]; N(alpha)-methyl-L-tryptophan [PMID 31054353]; Zinc deficiency [PMID 19071009]; acrylamide [PMID 32763439]; aldehyde [PMID 25014914]; all-trans-retinoic acid [PMID 16788091, 33167477]; benzo[a]pyrene [PMID 27901495]; benzo[e]pyrene [PMID 30157460]; birabresib [PMID 35486664]; butanal [PMID 26079696]; disodium selenite [PMID 18175754]; dorsomorphin [PMID 27188386]; entinostat [PMID 26272509, 27188386]; methapyrilene [PMID 30157460]; niclosamide [PMID 36318118]; panobinostat [PMID 27188386]; paracetamol [PMID 29067470, 33387578]; pentanal [PMID 26079696]; phenylmercury acetate [PMID 26272509, 27188386]; propanal [PMID 26079696].
YPEL1 is affected by silicon dioxide [PMID 25895662]; sirolimus [PMID 21245298]; sodium arsenite [PMID 29361514, 34032870]; tert-butyl hydroperoxide [PMID 15336504]; trichostatin A [PMID 24935251, 26272509, 27188386]; valproic acid [PMID 23179753, 24383497, 24935251, 25192806, 25979313, 26272509 and 3 more]; vorinostat [PMID 27188386].
YPEL1 is in a complex with RORA.